Ortholog: sulfopyruvate decarboxylase
KEGG ortholog K24393
Symbol: comDE
EC: 4.1.1.79

## Reactions catalysed
  3-Sulfopyruvate <=> Sulfoacetaldehyde + CO2 (R05774)

## Pathways
  Methane metabolism (map00680)
  Metabolic pathways (map01100)
  Microbial metabolism in diverse environments (map01120)

## Functional classification
  Enzymes > 4. Lyases > 4.1  Carbon-carbon lyases > 4.1.1  Carboxy-lyases > 4.1.1.79  sulfopyruvate decarboxylase

## Cross-references
  COG: COG4032 COG00028
  GO: 0050545

## References
  Graham DE et al. Convergent evolution of coenzyme M biosynthesis in the Methanosarcinales: cysteate synthase evolved from an ancestral threonine synthase. Biochem J 424:467-78 (2009) doi:10.1042/BJ20090999
